Drug: Magnesium glucoheptonate
KEGG drug D08154
Also called: ratio-Magnesium (TN)

Properties:
  Formula: C13H24MgO15
  Exact mass: 444.0966
  Mol weight: 444.63

Efficacy:
  Replenisher (magnesium)

Cross-references:
  CAS: 18312-25-9
  PubChem: 96024844
